msx1a (ZFIN:ZDB-GENE-980526-312)
Organism: Danio rerio
Type: Gene Ontology causal activity model

Annotated activities:
- msx1a acts causally upstream of or within otic placode formation [genetic interaction: PMID 16631154]